Curated chemical-gene interactions, Comparative Toxicogenomics Database (part 20 of 21)
Organism: Homo sapiens

- [[sodium arsenite results in increased abundance of Arsenic] co-treated with [manganese chloride results in increased abundance of the compound]] results in decreased expression of VLDLR mRNA (PMID 39836092)
- [[sodium arsenite results in increased abundance of Arsenic] co-treated with [manganese chloride results in increased abundance of the compound]] results in decreased expression of VPS13B mRNA (PMID 39836092)
- [manganese chloride results in increased abundance of the compound] which results in decreased expression of VPS26B mRNA (PMID 39836092)
- [[sodium arsenite results in increased abundance of Arsenic] co-treated with [manganese chloride results in increased abundance of the compound]] results in decreased expression of VPS26B mRNA (PMID 39836092)
- [manganese chloride results in increased abundance of the compound] which results in increased expression of VPS36 mRNA (PMID 39836092)
- [[sodium arsenite results in increased abundance of Arsenic] co-treated with [manganese chloride results in increased abundance of the compound]] results in increased expression of VPS37B mRNA (PMID 39836092)
- [manganese chloride results in increased abundance of the compound] which results in decreased expression of VPS4A mRNA (PMID 39836092)
- [[sodium arsenite results in increased abundance of Arsenic] co-treated with [manganese chloride results in increased abundance of the compound]] results in decreased expression of VWDE mRNA (PMID 39836092)
- [[sodium arsenite results in increased abundance of Arsenic] co-treated with [manganese chloride results in increased abundance of the compound]] results in decreased expression of WASF3 mRNA (PMID 39836092)
- [[sodium arsenite results in increased abundance of Arsenic] co-treated with [manganese chloride results in increased abundance of the compound]] results in decreased expression of WBP1L mRNA (PMID 39836092)
- [[sodium arsenite results in increased abundance of Arsenic] co-treated with [manganese chloride results in increased abundance of the compound]] results in decreased expression of WBP4 mRNA (PMID 39836092)
- [[sodium arsenite results in increased abundance of Arsenic] co-treated with [manganese chloride results in increased abundance of the compound]] results in increased expression of WDCP mRNA (PMID 39836092)
- [manganese chloride results in increased abundance of the compound] which results in decreased expression of WDFY3 mRNA (PMID 39836092)
- [[sodium arsenite results in increased abundance of Arsenic] co-treated with [manganese chloride results in increased abundance of the compound]] results in increased expression of WDR12 mRNA (PMID 39836092)
- [manganese chloride results in increased abundance of the compound] which results in decreased expression of WDR13 mRNA (PMID 39836092)
- [manganese chloride results in increased abundance of the compound] which results in increased expression of WDR3 mRNA (PMID 39836092)
- [[sodium arsenite results in increased abundance of Arsenic] co-treated with [manganese chloride results in increased abundance of the compound]] results in increased expression of WDR3 mRNA (PMID 39836092)
- [[sodium arsenite results in increased abundance of Arsenic] co-treated with [manganese chloride results in increased abundance of the compound]] results in increased expression of WDR36 mRNA (PMID 39836092)
- [[sodium arsenite results in increased abundance of Arsenic] co-treated with [manganese chloride results in increased abundance of the compound]] results in decreased expression of WDR41 mRNA (PMID 39836092)
- [manganese chloride results in increased abundance of the compound] which results in increased expression of WDR47 mRNA (PMID 39836092)
- [[sodium arsenite results in increased abundance of Arsenic] co-treated with [manganese chloride results in increased abundance of the compound]] results in decreased expression of WDR54 mRNA (PMID 39836092)
- [[sodium arsenite results in increased abundance of Arsenic] co-treated with [manganese chloride results in increased abundance of the compound]] results in decreased expression of WDR6 mRNA (PMID 39836092)
- [manganese chloride results in increased abundance of the compound] which results in decreased expression of WDR77 mRNA (PMID 39836092)
- [[sodium arsenite results in increased abundance of Arsenic] co-treated with [manganese chloride results in increased abundance of the compound]] results in increased expression of WDR89 mRNA (PMID 39836092)
- [manganese chloride results in increased abundance of the compound] which results in decreased expression of WDR90 mRNA (PMID 39836092)
- [[sodium arsenite results in increased abundance of Arsenic] co-treated with [manganese chloride results in increased abundance of the compound]] results in decreased expression of WDR90 mRNA (PMID 39836092)
- [[sodium arsenite results in increased abundance of Arsenic] co-treated with [manganese chloride results in increased abundance of the compound]] results in increased expression of WFIKKN1 mRNA (PMID 39836092)
- [[sodium arsenite results in increased abundance of Arsenic] co-treated with [manganese chloride results in increased abundance of the compound]] results in increased expression of WIPI1 mRNA (PMID 39836092)
- [[sodium arsenite results in increased abundance of Arsenic] co-treated with [manganese chloride results in increased abundance of the compound]] results in decreased expression of WLS mRNA (PMID 39836092)
- [manganese chloride results in increased abundance of the compound] which results in decreased expression of WNK1 mRNA (PMID 39836092)
- [[sodium arsenite results in increased abundance of Arsenic] co-treated with [manganese chloride results in increased abundance of the compound]] results in decreased expression of WNK4 mRNA (PMID 39836092)
- [[sodium arsenite results in increased abundance of Arsenic] co-treated with [manganese chloride results in increased abundance of the compound]] results in decreased expression of WNT2B mRNA (PMID 39836092)
- [[sodium arsenite results in increased abundance of Arsenic] co-treated with [manganese chloride results in increased abundance of the compound]] results in increased expression of WT1 mRNA (PMID 39836092)
- [manganese chloride results in increased abundance of the compound] which results in decreased expression of WWOX mRNA (PMID 39836092)
- [manganese chloride results in increased abundance of the compound] which results in increased expression of WWTR1 mRNA (PMID 39836092)
- [[sodium arsenite results in increased abundance of Arsenic] co-treated with [manganese chloride results in increased abundance of the compound]] results in increased expression of XAB2 mRNA (PMID 39836092)
- [manganese chloride results in increased abundance of the compound] which results in increased expression of XRCC2 mRNA (PMID 39836092)
- [[sodium arsenite results in increased abundance of Arsenic] co-treated with [manganese chloride results in increased abundance of the compound]] results in decreased expression of XRCC3 mRNA (PMID 39836092)
- [manganese chloride results in increased abundance of the compound] which results in decreased expression of XRCC5 mRNA (PMID 39836092)
- [[sodium arsenite results in increased abundance of Arsenic] co-treated with [manganese chloride results in increased abundance of the compound]] results in decreased expression of XRCC5 mRNA (PMID 39836092)
- [[sodium arsenite results in increased abundance of Arsenic] co-treated with [manganese chloride results in increased abundance of the compound]] results in decreased expression of XYLT1 mRNA (PMID 39836092)
- [[sodium arsenite results in increased abundance of Arsenic] co-treated with [manganese chloride results in increased abundance of the compound]] results in increased expression of YAF2 mRNA (PMID 39836092)
- [[sodium arsenite results in increased abundance of Arsenic] co-treated with [manganese chloride results in increased abundance of the compound]] results in decreased expression of YBEY mRNA (PMID 39836092)
- [manganese chloride results in increased abundance of the compound] which results in decreased expression of YBX1 mRNA (PMID 39836092)
- [[sodium arsenite results in increased abundance of Arsenic] co-treated with [manganese chloride results in increased abundance of the compound]] results in decreased expression of YBX1 mRNA (PMID 39836092)
- [[sodium arsenite results in increased abundance of Arsenic] co-treated with [manganese chloride results in increased abundance of the compound]] results in increased expression of YIF1A mRNA (PMID 39836092)
- [manganese chloride results in increased abundance of the compound] which results in increased expression of YIF1B mRNA (PMID 39836092)
- [[sodium arsenite results in increased abundance of Arsenic] co-treated with [manganese chloride results in increased abundance of the compound]] results in increased expression of YIPF6 mRNA (PMID 39836092)
- [manganese chloride results in increased abundance of the compound] which results in increased expression of YJEFN3 mRNA (PMID 39836092)
- [manganese chloride results in increased abundance of the compound] which results in decreased expression of YLPM1 mRNA (PMID 39836092)
- [[sodium arsenite results in increased abundance of Arsenic] co-treated with [manganese chloride results in increased abundance of the compound]] results in decreased expression of YLPM1 mRNA (PMID 39836092)
- [manganese chloride results in increased abundance of the compound] which results in increased expression of YWHAG mRNA (PMID 39836092)
- [[sodium arsenite results in increased abundance of Arsenic] co-treated with [manganese chloride results in increased abundance of the compound]] results in increased expression of YWHAG mRNA (PMID 39836092)
- Acetylcysteine inhibits the reaction [[manganese chloride results in increased abundance of the compound] which results in increased expression of YY1 mRNA] (PMID 34310962)
- Acetylcysteine inhibits the reaction [[manganese chloride results in increased abundance of the compound] which results in increased expression of YY1 protein] (PMID 34310962)
- alpha-Tocopherol inhibits the reaction [[manganese chloride results in increased abundance of the compound] which results in increased expression of YY1 mRNA] (PMID 34310962)
- alpha-Tocopherol inhibits the reaction [[manganese chloride results in increased abundance of the compound] which results in increased expression of YY1 protein] (PMID 34310962)
- Hesperidin inhibits the reaction [[manganese chloride results in increased abundance of the compound] which results in increased phosphorylation of and affects the localization of YY1 protein] (PMID 34800614)
- IkK-16 compound inhibits the reaction [[manganese chloride results in increased abundance of the compound] which results in increased expression of YY1 mRNA] (PMID 34310962)
- IkK-16 compound inhibits the reaction [[manganese chloride results in increased abundance of the compound] which results in increased expression of YY1 protein] (PMID 34310962)
- [manganese chloride results in increased abundance of the compound] which results in increased expression of YY1 mRNA (PMID 34310962)
- [manganese chloride results in increased abundance of the compound] which results in increased expression of YY1 protein (PMID 34310962)
- [manganese chloride results in increased abundance of the compound] which results in increased phosphorylation of and affects the localization of YY1 protein (PMID 34800614)
- silmitasertib inhibits the reaction [[manganese chloride results in increased abundance of the compound] which results in increased phosphorylation of and affects the localization of YY1 protein] (PMID 34800614)
- [[sodium arsenite results in increased abundance of Arsenic] co-treated with [manganese chloride results in increased abundance of the compound]] results in decreased expression of ZBED5 mRNA (PMID 39836092)
- [[sodium arsenite results in increased abundance of Arsenic] co-treated with [manganese chloride results in increased abundance of the compound]] results in decreased expression of ZBTB18 mRNA (PMID 39836092)
- [[sodium arsenite results in increased abundance of Arsenic] co-treated with [manganese chloride results in increased abundance of the compound]] results in increased expression of ZBTB24 mRNA (PMID 39836092)
- [[sodium arsenite results in increased abundance of Arsenic] co-treated with [manganese chloride results in increased abundance of the compound]] results in decreased expression of ZBTB25 mRNA (PMID 39836092)
- [[sodium arsenite results in increased abundance of Arsenic] co-treated with [manganese chloride results in increased abundance of the compound]] results in increased expression of ZBTB38 mRNA (PMID 39836092)
- [[sodium arsenite results in increased abundance of Arsenic] co-treated with [manganese chloride results in increased abundance of the compound]] results in increased expression of ZBTB39 mRNA (PMID 39836092)
- [[sodium arsenite results in increased abundance of Arsenic] co-treated with [manganese chloride results in increased abundance of the compound]] results in increased expression of ZBTB40 mRNA (PMID 39836092)
- [[sodium arsenite results in increased abundance of Arsenic] co-treated with [manganese chloride results in increased abundance of the compound]] results in increased expression of ZBTB43 mRNA (PMID 39836092)
- [[sodium arsenite results in increased abundance of Arsenic] co-treated with [manganese chloride results in increased abundance of the compound]] results in decreased expression of ZBTB44 mRNA (PMID 39836092)
- [[sodium arsenite results in increased abundance of Arsenic] co-treated with [manganese chloride results in increased abundance of the compound]] results in increased expression of ZBTB7A mRNA (PMID 39836092)
- [[sodium arsenite results in increased abundance of Arsenic] co-treated with [manganese chloride results in increased abundance of the compound]] results in increased expression of ZC3H12C mRNA (PMID 39836092)
- [manganese chloride results in increased abundance of the compound] which results in increased expression of ZC3H18 mRNA (PMID 39836092)
- [[sodium arsenite results in increased abundance of Arsenic] co-treated with [manganese chloride results in increased abundance of the compound]] results in increased expression of ZC3H3 mRNA (PMID 39836092)
- [[sodium arsenite results in increased abundance of Arsenic] co-treated with [manganese chloride results in increased abundance of the compound]] results in increased expression of ZCCHC10 mRNA (PMID 39836092)
- [manganese chloride results in increased abundance of the compound] which results in increased expression of ZCCHC7 mRNA (PMID 39836092)
- [[sodium arsenite results in increased abundance of Arsenic] co-treated with [manganese chloride results in increased abundance of the compound]] results in increased expression of ZCCHC7 mRNA (PMID 39836092)
- [manganese chloride results in increased abundance of the compound] which results in increased expression of ZCCHC8 mRNA (PMID 39836092)
- [manganese chloride results in increased abundance of the compound] which results in increased expression of ZCCHC9 mRNA (PMID 39836092)
- [manganese chloride results in increased abundance of the compound] which results in decreased expression of ZDBF2 mRNA (PMID 39836092)
- [[sodium arsenite results in increased abundance of Arsenic] co-treated with [manganese chloride results in increased abundance of the compound]] results in decreased expression of ZDHHC11 mRNA (PMID 39836092)
- [manganese chloride results in increased abundance of the compound] which results in increased expression of ZDHHC14 mRNA (PMID 39836092)
- [[sodium arsenite results in increased abundance of Arsenic] co-treated with [manganese chloride results in increased abundance of the compound]] results in increased expression of ZDHHC14 mRNA (PMID 39836092)
- [manganese chloride results in increased abundance of the compound] which results in increased expression of ZDHHC21 mRNA (PMID 39836092)
- [[sodium arsenite results in increased abundance of Arsenic] co-treated with [manganese chloride results in increased abundance of the compound]] results in decreased expression of ZDHHC3 mRNA (PMID 39836092)
- [[sodium arsenite results in increased abundance of Arsenic] co-treated with [manganese chloride results in increased abundance of the compound]] results in increased expression of ZDHHC9 mRNA (PMID 39836092)
- [[sodium arsenite results in increased abundance of Arsenic] co-treated with [manganese chloride results in increased abundance of the compound]] results in decreased expression of ZFAND2B mRNA (PMID 39836092)
- [[sodium arsenite results in increased abundance of Arsenic] co-treated with [manganese chloride results in increased abundance of the compound]] results in increased expression of ZFAND5 mRNA (PMID 39836092)
- [manganese chloride results in increased abundance of the compound] which results in decreased expression of ZFHX4 mRNA (PMID 39836092)
- [[sodium arsenite results in increased abundance of Arsenic] co-treated with [manganese chloride results in increased abundance of the compound]] results in decreased expression of ZFHX4 mRNA (PMID 39836092)
- [manganese chloride results in increased abundance of the compound] which results in decreased expression of ZFP3 mRNA (PMID 39836092)
- [manganese chloride results in increased abundance of the compound] which results in increased expression of ZFP30 mRNA (PMID 39836092)
- [manganese chloride results in increased abundance of the compound] which results in increased expression of ZFP36 mRNA (PMID 39836092)
- [[sodium arsenite results in increased abundance of Arsenic] co-treated with [manganese chloride results in increased abundance of the compound]] results in increased expression of ZFP36 mRNA (PMID 39836092)
- [[sodium arsenite results in increased abundance of Arsenic] co-treated with [manganese chloride results in increased abundance of the compound]] results in decreased expression of ZFP62 mRNA (PMID 39836092)
- [[sodium arsenite results in increased abundance of Arsenic] co-treated with [manganese chloride results in increased abundance of the compound]] results in increased expression of ZFP64 mRNA (PMID 39836092)
- [manganese chloride results in increased abundance of the compound] which results in decreased expression of ZFY mRNA (PMID 39836092)
- [manganese chloride results in increased abundance of the compound] which results in increased expression of ZKSCAN8 mRNA (PMID 39836092)
- [[sodium arsenite results in increased abundance of Arsenic] co-treated with [manganese chloride results in increased abundance of the compound]] results in increased expression of ZMAT3 mRNA (PMID 39836092)
- [manganese chloride results in increased abundance of the compound] which results in decreased expression of ZMIZ2 mRNA (PMID 39836092)
- [manganese chloride results in increased abundance of the compound] which results in increased expression of ZMYM1 mRNA (PMID 39836092)
- [[sodium arsenite results in increased abundance of Arsenic] co-treated with [manganese chloride results in increased abundance of the compound]] results in decreased expression of ZMYM3 mRNA (PMID 39836092)
- [manganese chloride results in increased abundance of the compound] which results in decreased expression of ZNF106 mRNA (PMID 39836092)
- [[sodium arsenite results in increased abundance of Arsenic] co-treated with [manganese chloride results in increased abundance of the compound]] results in decreased expression of ZNF106 mRNA (PMID 39836092)
- [manganese chloride results in increased abundance of the compound] which results in increased expression of ZNF134 mRNA (PMID 39836092)
- [manganese chloride results in increased abundance of the compound] which results in increased expression of ZNF138 mRNA (PMID 39836092)
- [[sodium arsenite results in increased abundance of Arsenic] co-treated with [manganese chloride results in increased abundance of the compound]] results in increased expression of ZNF138 mRNA (PMID 39836092)
- [manganese chloride results in increased abundance of the compound] which results in increased expression of ZNF160 mRNA (PMID 39836092)
- [manganese chloride results in increased abundance of the compound] which results in increased expression of ZNF17 mRNA (PMID 39836092)
- [manganese chloride results in increased abundance of the compound] which results in decreased expression of ZNF174 mRNA (PMID 39836092)
- [manganese chloride results in increased abundance of the compound] which results in increased expression of ZNF175 mRNA (PMID 39836092)
- [manganese chloride results in increased abundance of the compound] which results in increased expression of ZNF2 mRNA (PMID 39836092)
- [[sodium arsenite results in increased abundance of Arsenic] co-treated with [manganese chloride results in increased abundance of the compound]] results in increased expression of ZNF2 mRNA (PMID 39836092)
- [[sodium arsenite results in increased abundance of Arsenic] co-treated with [manganese chloride results in increased abundance of the compound]] results in increased expression of ZNF211 mRNA (PMID 39836092)
- [manganese chloride results in increased abundance of the compound] which results in increased expression of ZNF22 mRNA (PMID 39836092)
- [[sodium arsenite results in increased abundance of Arsenic] co-treated with [manganese chloride results in increased abundance of the compound]] results in increased expression of ZNF223 mRNA (PMID 39836092)
- [manganese chloride results in increased abundance of the compound] which results in increased expression of ZNF230 mRNA (PMID 39836092)
- [manganese chloride results in increased abundance of the compound] which results in increased expression of ZNF24 mRNA (PMID 39836092)
- [[sodium arsenite results in increased abundance of Arsenic] co-treated with [manganese chloride results in increased abundance of the compound]] results in increased expression of ZNF24 mRNA (PMID 39836092)
- [manganese chloride results in increased abundance of the compound] which results in increased expression of ZNF251 mRNA (PMID 39836092)
- [manganese chloride results in increased abundance of the compound] which results in increased expression of ZNF267 mRNA (PMID 39836092)
- [manganese chloride results in increased abundance of the compound] which results in increased expression of ZNF28 mRNA (PMID 39836092)
- [[sodium arsenite results in increased abundance of Arsenic] co-treated with [manganese chloride results in increased abundance of the compound]] results in increased expression of ZNF28 mRNA (PMID 39836092)
- [[sodium arsenite results in increased abundance of Arsenic] co-treated with [manganese chloride results in increased abundance of the compound]] results in increased expression of ZNF280B mRNA (PMID 39836092)
- [[sodium arsenite results in increased abundance of Arsenic] co-treated with [manganese chloride results in increased abundance of the compound]] results in increased expression of ZNF284 mRNA (PMID 39836092)
- [[sodium arsenite results in increased abundance of Arsenic] co-treated with [manganese chloride results in increased abundance of the compound]] results in increased expression of ZNF286A mRNA (PMID 39836092)
- [[sodium arsenite results in increased abundance of Arsenic] co-treated with [manganese chloride results in increased abundance of the compound]] results in increased expression of ZNF3 mRNA (PMID 39836092)
- [manganese chloride results in increased abundance of the compound] which results in decreased expression of ZNF302 mRNA (PMID 39836092)
- [[sodium arsenite results in increased abundance of Arsenic] co-treated with [manganese chloride results in increased abundance of the compound]] results in increased expression of ZNF320 mRNA (PMID 39836092)
- [manganese chloride results in increased abundance of the compound] which results in decreased expression of ZNF335 mRNA (PMID 39836092)
- [[sodium arsenite results in increased abundance of Arsenic] co-treated with [manganese chloride results in increased abundance of the compound]] results in decreased expression of ZNF335 mRNA (PMID 39836092)
- [manganese chloride results in increased abundance of the compound] which results in increased expression of ZNF33B mRNA (PMID 39836092)
- [manganese chloride results in increased abundance of the compound] which results in increased expression of ZNF34 mRNA (PMID 39836092)
- [[sodium arsenite results in increased abundance of Arsenic] co-treated with [manganese chloride results in increased abundance of the compound]] results in increased expression of ZNF34 mRNA (PMID 39836092)
- [[sodium arsenite results in increased abundance of Arsenic] co-treated with [manganese chloride results in increased abundance of the compound]] results in increased expression of ZNF35 mRNA (PMID 39836092)
- [[sodium arsenite results in increased abundance of Arsenic] co-treated with [manganese chloride results in increased abundance of the compound]] results in increased expression of ZNF354C mRNA (PMID 39836092)
- [manganese chloride results in increased abundance of the compound] which results in increased expression of ZNF382 mRNA (PMID 39836092)
- [[sodium arsenite results in increased abundance of Arsenic] co-treated with [manganese chloride results in increased abundance of the compound]] results in increased expression of ZNF382 mRNA (PMID 39836092)
- [[sodium arsenite results in increased abundance of Arsenic] co-treated with [manganese chloride results in increased abundance of the compound]] results in increased expression of ZNF384 mRNA (PMID 39836092)
- [[sodium arsenite results in increased abundance of Arsenic] co-treated with [manganese chloride results in increased abundance of the compound]] results in increased expression of ZNF391 mRNA (PMID 39836092)
- [[sodium arsenite results in increased abundance of Arsenic] co-treated with [manganese chloride results in increased abundance of the compound]] results in increased expression of ZNF418 mRNA (PMID 39836092)
- [[sodium arsenite results in increased abundance of Arsenic] co-treated with [manganese chloride results in increased abundance of the compound]] results in increased expression of ZNF419 mRNA (PMID 39836092)
- [[sodium arsenite results in increased abundance of Arsenic] co-treated with [manganese chloride results in increased abundance of the compound]] results in decreased expression of ZNF428 mRNA (PMID 39836092)
- [manganese chloride results in increased abundance of the compound] which results in increased expression of ZNF430 mRNA (PMID 39836092)
- [manganese chloride results in increased abundance of the compound] which results in increased expression of ZNF449 mRNA (PMID 39836092)
- [[sodium arsenite results in increased abundance of Arsenic] co-treated with [manganese chloride results in increased abundance of the compound]] results in increased expression of ZNF449 mRNA (PMID 39836092)
- [manganese chloride results in increased abundance of the compound] which results in decreased expression of ZNF460 mRNA (PMID 39836092)
- [manganese chloride results in increased abundance of the compound] which results in decreased expression of ZNF462 mRNA (PMID 39836092)
- [[sodium arsenite results in increased abundance of Arsenic] co-treated with [manganese chloride results in increased abundance of the compound]] results in decreased expression of ZNF462 mRNA (PMID 39836092)
- [manganese chloride results in increased abundance of the compound] which results in increased expression of ZNF468 mRNA (PMID 39836092)
- [[sodium arsenite results in increased abundance of Arsenic] co-treated with [manganese chloride results in increased abundance of the compound]] results in increased expression of ZNF468 mRNA (PMID 39836092)
- [manganese chloride results in increased abundance of the compound] which results in increased expression of ZNF473 mRNA (PMID 39836092)
- [[sodium arsenite results in increased abundance of Arsenic] co-treated with [manganese chloride results in increased abundance of the compound]] results in increased expression of ZNF473 mRNA (PMID 39836092)
- [manganese chloride results in increased abundance of the compound] which results in increased expression of ZNF486 mRNA (PMID 39836092)
- [[sodium arsenite results in increased abundance of Arsenic] co-treated with [manganese chloride results in increased abundance of the compound]] results in increased expression of ZNF486 mRNA (PMID 39836092)
- [manganese chloride results in increased abundance of the compound] which results in increased expression of ZNF488 mRNA (PMID 39836092)
- [manganese chloride results in increased abundance of the compound] which results in decreased expression of ZNF503 mRNA (PMID 39836092)
- [[sodium arsenite results in increased abundance of Arsenic] co-treated with [manganese chloride results in increased abundance of the compound]] results in decreased expression of ZNF503 mRNA (PMID 39836092)
- [[sodium arsenite results in increased abundance of Arsenic] co-treated with [manganese chloride results in increased abundance of the compound]] results in increased expression of ZNF507 mRNA (PMID 39836092)
- [manganese chloride results in increased abundance of the compound] which results in increased expression of ZNF546 mRNA (PMID 39836092)
- [[sodium arsenite results in increased abundance of Arsenic] co-treated with [manganese chloride results in increased abundance of the compound]] results in increased expression of ZNF562 mRNA (PMID 39836092)
- [[sodium arsenite results in increased abundance of Arsenic] co-treated with [manganese chloride results in increased abundance of the compound]] results in increased expression of ZNF57 mRNA (PMID 39836092)
- [manganese chloride results in increased abundance of the compound] which results in increased expression of ZNF584 mRNA (PMID 39836092)

Compound: Manganese (MeSH D008345)
